A KEGG ortholog group

Functional classification:
* KEGG Orthology (KO) > Brite Hierarchies > Protein families: genetic information processing > Ubiquitin system
* Ubiquitin system > Ubiquitin ligases (E3) > Single Ring-finger type E3 > TRIM/RBCC proteins

Name of this ortholog: tripartite motif-containing protein 59
KEGG ortholog K12028
Symbol: TRIM59

Genes in model organisms:
* Homo sapiens (human): TRIM59
* Mus musculus (house mouse): Trim59
* Rattus norvegicus (rat): Trim59
* Danio rerio (zebrafish): trim59

References:
* Kondo T et al. TRIM59 interacts with ECSIT and negatively regulates NF-kappaB and IRF-3/7-mediated signal pathways. Biochem Biophys Res Commun 422:501-7 (2012) doi:10.1016/j.bbrc.2012.05.028
